Left side:
- scopoletin: CHEBI:17488; formula C10H8O4, charge 0; SMILES COc1cc2ccc(=O)oc2cc1O
- S-adenosyl-L-methionine [S-adenosyl-L-methionine zwitterion]: CHEBI:59789; formula C15H23N6O5S, charge 1; SMILES C[S+](CC[C@H]([NH3+])C(=O)[O-])C[C@H]1O[C@@H](n2cnc3c(N)ncnc32)[C@H](O)[C@@H]1O
Right side:
- scoparone: CHEBI:9055; formula C11H10O4, charge 0; SMILES COc1cc2ccc(=O)oc2cc1OC
- S-adenosyl-L-homocysteine [S-adenosyl-L-homocysteine zwitterion]: CHEBI:57856; formula C14H20N6O5S, charge 0; SMILES Nc1ncnc2c1ncn2[C@@H]1O[C@H](CSCC[C@H]([NH3+])C(=O)[O-])[C@@H](O)[C@H]1O
- H(+) [hydron]: CHEBI:15378; formula H, charge 1; SMILES [H+]
Reaction SMILES (left to right): COC1=C(O)/C=C2/OC(=O)C=C/C2=C\1.C[S+](CC[C@H]([NH3+])C(=O)[O-])C[C@H]1O[C@@H](N2C=NC3=C2N=CN=C3N)[C@H](O)[C@@H]1O>>COC1=C(OC)C=C2OC(=O)C=CC2=C1.NC1=NC=NC2=C1N=CN2[C@@H]1O[C@H](CSCC[C@H]([NH3+])C(=O)[O-])[C@@H](O)[C@H]1O.[H+]
Status: approved, chemically balanced.

Literature: PMID:30934718, PMID:16717435

These participants make up RHEA:68956: scopoletin + S-adenosyl-L-methionine = scoparone + S-adenosyl-L-homocysteine + H(+)
